Organism: Heliobacterium modesticaldum (strain ATCC 51547 / Ice1)

Sub-pathway: (S)-tetrahydrodipicolinate from L-aspartate
Step 3 of 4: 4-hydroxy-tetrahydrodipicolinate synthase, gene dapA (Helmi_22400), UniProt B0THT2, EC 4.3.3.7
  L-aspartate 4-semialdehyde + pyruvate = (2S,4S)-4-hydroxy-2,3,4,5-tetrahydrodipicolinate + H2O + H(+) [RHEA:34171]
  Location: Cytoplasm
  Function: Catalyzes the condensation of (S)-aspartate-beta-semialdehyde [(S)-ASA] and pyruvate to 4-hydroxy-tetrahydrodipicolinate (HTPA).
  Evidence for the pathway: by sequence model

Sub-pathway: LL-2,6-diaminopimelate from (S)-tetrahydrodipicolinate (aminotransferase route)
Step 1 of 1: LL-diaminopimelate aminotransferase, gene dapL (Helmi_09500), UniProt B0TA38, EC 2.6.1.83
  (2S,6S)-2,6-diaminopimelate + 2-oxoglutarate = (S)-2,3,4,5-tetrahydrodipicolinate + L-glutamate + H2O + H(+) [RHEA:23988]
  Cofactors: pyridoxal 5'-phosphate
  Function: Involved in the synthesis of meso-diaminopimelate (m-DAP or DL-DAP), required for both lysine and peptidoglycan biosynthesis. Catalyzes the direct conversion of tetrahydrodipicolinate to LL-diaminopimelate.
  Evidence for the pathway: by sequence model

Sub-pathway: DL-2,6-diaminopimelate from LL-2,6-diaminopimelate
Step 1 of 1: Diaminopimelate epimerase, gene dapF (Helmi_20550), UniProt B0TGR9, EC 5.1.1.7
  (2S,6S)-2,6-diaminopimelate = meso-2,6-diaminopimelate [RHEA:15393]
  Location: Cytoplasm
  Function: Catalyzes the stereoinversion of LL-2,6-diaminopimelate (L,L-DAP) to meso-diaminopimelate (meso-DAP), a precursor of L-lysine and an essential component of the bacterial peptidoglycan.
  Evidence for the pathway: by sequence model

Pathway: L-lysine biosynthesis via DAP pathway (amino-acid biosynthesis) in Heliobacterium modesticaldum (strain ATCC 51547 / Ice1).
